MAP1LC3A: innate immunity interactions
Curated in InnateDB. Organism: Homo sapiens.

AKAP13 interacts with MAP1LC3A (physical association). two hybrid, PMID 19696020; anti tag coimmunoprecipitation, epithelial cell, embryonic kidney cell line, PMID 19696020; coimmunoprecipitation, epithelial cell, embryonic kidney cell line, PMID 19696020; pull down, epithelial cell, embryonic kidney cell line, PMID 19696020
AKAP13 physically interacts with MAP1LC3A (physical interaction). pull down, PMID 19696020
APP interacts with MAP1LC3A (physical association). protein array, PMID 21832049
CALCOCO2 interacts with MAP1LC3A (physical association). affinity chromatography technology, PMID 19820708
Cleavage reaction involving MAP1LC3A and ATG4B (protein cleavage; ATG4B as enzyme, MAP1LC3A as enzyme target). protease assay, epithelial cell, embryonic kidney cell line, PMID 15187094
Complex of 3 interactors (physical association). anti bait coimmunoprecipitation, epithelial cell, cervical cancer cell line, PMID 21209316
MAP1LC3A interacts with ATG3 (physical association). pull down, epithelial cell, embryonic kidney cell line, PMID 19838173; affinity chromatography technology, PMID 20562859; affinity chromatography technology, PMID 19838173
MAP1LC3A interacts with Atg10 (physical association). anti tag coimmunoprecipitation, epithelial cell, embryonic kidney cell line, PMID 12890687
MAP1LC3A interacts with FSCN1 (physical association; FSCN1 dna). anti bait coimmunoprecipitation, epithelial cell, cervical cancer cell line, PMID 24244012; pull down, PMID 24244012
MAP1LC3A interacts with GPSM1 (physical association). anti bait coimmunoprecipitation, epithelial cell, cervical cancer cell line, PMID 21209316
MAP1LC3A interacts with TP53INP2 (physical association). anti tag coimmunoprecipitation, epithelial cell, embryonic kidney cell line, PMID 19056683; two hybrid, PMID 19056683; bioluminescence resonance energy transfer, epithelial cell, cervical cancer cell line, PMID 19056683
MAP1LC3A physically interacts with Sqstm1 (physical interaction). pull down, PMID 18524774; x-ray crystallography, PMID 18524774
NBR1 interacts with MAP1LC3A (physical association). pull down, epithelial cell, embryonic kidney cell line, PMID 19250911; pull down, PMID 19427866; pull down, epithelial cell, embryonic kidney cell line, PMID 23022382; affinity chromatography technology, PMID 19250911; affinity chromatography technology, PMID 21935636
Phosphorylation of MAP1LC3A by SRPK1 (phosphorylation reaction; SRPK1 as enzyme, MAP1LC3A as enzyme target). protein kinase assay, PMID 23602568
SQSTM1 interacts with MAP1LC3A (physical association). pull down, epithelial cell, embryonic kidney cell line, PMID 19250911; affinity chromatography technology, PMID 20562859; affinity chromatography technology, PMID 18653543; affinity chromatography technology, PMID 20061800; affinity chromatography technology, PMID 21628531; pull down, epithelial cell, embryonic kidney cell line, PMID 23022382; affinity chromatography technology, PMID 16286508; affinity chromatography technology, PMID 20204693; affinity chromatography technology, PMID 21045561; affinity chromatography technology, PMID 19250911; affinity chromatography technology, PMID 17580304; affinity chromatography technology, PMID 21460636; affinity chromatography technology, PMID 22963397; affinity chromatography technology, PMID 23239879; affinity chromatography technology, PMID 23459205; anti tag coimmunoprecipitation, epithelial cell, cervical cancer cell line, PMID 16286508; affinity chromatography technology, PMID 23989536; affinity chromatography technology, PMID 24998849
SQSTM1 physically interacts with MAP1LC3A (physical interaction). anti tag coimmunoprecipitation, epithelial cell, cervical cancer cell line, PMID 17580304; gst pull down, PMID 17580304; pull down, PMID 17580304; pull down, PMID 23459205